Organism: Pseudomonas aeruginosa PAO1
Location: Unknown
General function: phosphorelay signal transduction system
Specific function: histidine phosphotransfer kinase activity, signal transducer activity

## Gene Ontology
Function: histidine phosphotransfer kinase activity; signal transducer activity
Process: phosphorelay signal transduction system

Protein: Histidine phosphotransfer protein HptA (hptA, PA0991)